Target: hsa-miR-615-5p
Organism: Homo sapiens
Identifier: MIMAT0004804

Regulation collected from pathway and interaction resources:
1. CDX2 (Homeobox protein CDX-2) induces transcription of hsa-miR-615-5p [TransmiR; PMID 26269116]
2. SPI1 (Transcription factor PU.1) induces transcription of hsa-miR-615-5p [TransmiR; PMID 25987019]